FILIP1: pathway-derived functional interactions
Reactome functional interaction network. Organism: Homo sapiens.

- FILIP1 is functionally linked, without direction, to [same complex, shared input] RHOD.